TWS 119
Mus musculus, Comparative Toxicogenomics Database, MeSH C547688

TWS 119 results in decreased expression of protein:
- Gsk3b, Mki67 (PMID 35639300)

TWS 119 results in decreased phosphorylation of protein:
- Gsk3b, Mapt (PMID 29981415)

TWS 119 results in increased phosphorylation of protein:
- Ctnnb1 (PMID 35639300)

Interactions in context:
- TWS 119 inhibits the reaction [PHLPP2 protein promotes the reaction [Oxygen deficiency results in increased activity of CASP3 protein]] (PMID 31610156)
- TWS 119 inhibits the reaction [Methamphetamine results in increased phosphorylation of GSK3B protein] (PMID 29981415)
- TWS 119 inhibits the reaction [Methamphetamine results in increased phosphorylation of MAPT protein] (PMID 29981415)
- TWS 119 inhibits the reaction [PHLPP2 protein inhibits the reaction [Oxygen deficiency results in increased expression of NFE2L2 mRNA]] (PMID 31610156)

Effects on cell and tissue processes:
- TWS 119 inhibits the reaction [PHLPP2 protein promotes the reaction [Oxygen deficiency results in decreased cellular metabolic process]], in Myocytes, Cardiac, Cells, Cultured (PMID 31610156)
- TWS 119 inhibits the reaction [PCBP1 results in increased negative regulation of epithelial to mesenchymal transition], in Cell Line, Tumor, Breast (PMID 35639300)
- TWS 119 inhibits the reaction [PHLPP2 protein promotes the reaction [Oxygen deficiency results in increased reactive oxygen species biosynthetic process]], in Myocytes, Cardiac, Cells, Cultured (PMID 31610156)
